Reaction: [(1->2)-beta-D-mannosyl](n) + GDP-alpha-D-mannose = [(1->2)-beta-D-mannosyl](n+1) + GDP
Not balanced or not checked.
Compounds:
- [(1->2)-beta-D-mannosyl](n) (MNXM1088806; rheaP:12390)
- GDP-alpha-D-mannose (MNXM1104188; chebi:57527), C16H23N5O16P2, charge -2, SMILES NC1=NC2=C(N=CN2[C@@H]2O[C@H](COP(=O)([O-])OP(=O)([O-])O[C@H]3O[C@H](CO)[C@@H](O)[C@H](O)[C@@H]3O)[C@@H](O)[C@H]2O)C(=O)N1
- [(1->2)-beta-D-mannosyl](n+1) (MNXM1088945; rheaP:15895)
- GDP (MNXM1103285; chebi:58189), C10H12N5O11P2, charge -3, SMILES NC1=NC2=C(N=CN2[C@@H]2O[C@H](COP(=O)([O-])OP(=O)([O-])[O-])[C@@H](O)[C@H]2O)C(=O)N1

The same reaction in each source database:
- Rhea: [(1->2)-beta-D-mannosyl](n) + GDP-alpha-D-mannose = [(1->2)-beta-D-mannosyl](n+1) + GDP + H(+)

Names: beta-1,2-mannooligosaccharide synthase
EC numbers: 2.4.1.374 (beta-1,2-mannooligosaccharide synthase)
Source identifiers: Rhea 61620
MetaNetX MNXR171685
